Organism: Arabidopsis thaliana
Source: AGRIS AtRegNet

Targets (1):
- MYB46 (AT5G12870), myb domain protein 46: direct, Taylor-Teeples et al. 2014, PMID 25533953

Regulon: IAA12 regulon
Regulator gene: AT1G04550, AUX/IAA transcriptional regulator family protein
